Proton transfer pathways in CcO
Cryo-EM structures of intermediates suggest an alternative catalytic reaction cycle for cytochrome c oxidase. F. Kolbe, et al. Nat Commun. 2021;12:6903. PMC8617209, F6

a A structural overview of the two proton transfer pathways. The K and D-pathway are defined by their respective amino acids. Several water molecules could be assigned in each pathway and an accumulated water cluster could be seen near the A-ring propionate of heme a3, presumably the proton-loading site (PLS). b A redox-dependent positional change of the side chain of the key residue Lys354.I, located in the K-pathway, was observed. It looks as the reduction of the BNC leads to an electrostatic attraction of the potentially positively charged side chain of Lys354.I. The corresponding density map is illustrated as a white surface. Illustrated map densities are filtered to equal contour levels of 1.
